Mir134 (MGI:MGI:2676819)
GO-CAM causal activity model. Organism: Mus musculus.

Annotated activities:
- Mir134 acts causally upstream of or within cellular response to amino acid stimulus (occurs in liver) [PMID 20548288]
- Mir134 acts causally upstream of or within long-term synaptic potentiation [PMID 25858512]
- Mir134 acts causally upstream of or within ossification [PMID 25751060]
- Mir134 acts causally upstream of or within negative regulation of gene expression [PMID 18806776]
Other statements:
- Mir134 (located in postsynaptic density) [PMID 22897173]